Pathway figure: Schematic diagram of the serotonin biosynthetic pathway
Paper: Enzymatic features of serotonin biosynthetic enzymes and serotonin biosynthesis in plants. Kiyoon Kang, et al. Plant Signal Behav. 2008 Jun;3(6):389-390. PMC2634310, F2

Caption: Schematic diagram of the serotonin biosynthetic pathway. AS, anthranilate synthase; TDC, tryptophan decarboxylase; T5H, tryptamine 5-hydroxylase; SHT, serotonin N-hydroxycinnamoyl transferase.
